MNXR120145: echinocandin D dihydroxylase

Reaction: echinocandin C (MNXM148232) + 2 NADP(+) (MNXM5) + 2 H2O (WATER) = echinocandin D (MNXM148233) + 2 H(+) (MNXM1) + 2 O2 (MNXM735438) + 2 NADPH (MNXM738702)
Mass and charge balanced.
Compounds:
- echinocandin C (MNXM148232; metacycM:CPD-17740), C52H81N7O15, charge 0, SMILES CCCCC/C=C\C/C=C\CCCCCCCC(=O)N[C@H]1C[C@@H](O)[C@@H](O)NC(=O)[C@@H]2[C@@H](O)[C@@H](C)CN2C(=O)[C@H]([C@@H](C)O)NC(=O)[C@H]([C@H](O)CC2=CC=C(O)C=C2)NC(=O)[C@@H]2C[C@@H](O)CN2C(=O)[C@H]([C@@H](C)O)NC1=O
- NADP(+) (MNXM5; chebi:58349), C21H25N7O17P3, charge -3, SMILES NC(=O)C1=CC=C[N+]([C@@H]2O[C@H](COP(=O)([O-])OP(=O)([O-])OC[C@H]3O[C@@H](N4C=NC5=C4N=CN=C5N)[C@H](OP(=O)([O-])[O-])[C@@H]3O)[C@@H](O)[C@H]2O)=C1
- H2O (WATER; mnx:WATER), H2O, charge 0, SMILES [H]O[H]
- echinocandin D (MNXM148233; metacycM:CPD-17739), C52H81N7O13, charge 0, SMILES CCCCC/C=C\C/C=C\CCCCCCCC(=O)N[C@H]1CCCNC(=O)[C@@H]2[C@@H](O)[C@@H](C)CN2C(=O)[C@H]([C@@H](C)O)NC(=O)[C@H]([C@H](O)CC2=CC=C(O)C=C2)NC(=O)[C@@H]2C[C@@H](O)CN2C(=O)[C@H]([C@@H](C)O)NC1=O
- H(+) (MNXM1; mnx:PROTON), H, charge 1, SMILES [H+]
- O2 (MNXM735438; chebi:15379), O2, charge 0, SMILES O=O
- NADPH (MNXM738702; chebi:57783), C21H26N7O17P3, charge -4, SMILES NC(=O)C1=CN([C@@H]2O[C@H](COP(=O)([O-])OP(=O)([O-])OC[C@H]3O[C@@H](N4C=NC5=C4N=CN=C5N)[C@H](OP(=O)([O-])[O-])[C@@H]3O)[C@@H](O)[C@H]2O)C=CC1
EC numbers: 1.14.13

The same reaction in each source database:
- MetaCyc RXN-16507 (echinocandin D dihydroxylase): echinocandin D + 2 NADPH + 2 H+ + 2 dioxygen => echinocandin C + 2 NADP+ + 2 H2O
- ModelSEED rxn42972 (echinocandin D dihydroxylase): 2 NADPH + 2 O2 + 2 H+ + echinocandin D = 2 H2O + 2 NADP + echinocandin C
